a 1-acyl-sn-glycero-3-phosphoethanolamine + H2O = a 1-acyl-sn-glycero-3-phosphate + ethanolamine + H(+)
Rhea reaction RHEA:39003

Left side:
- a 1-acyl-sn-glycero-3-phosphoethanolamine [1-acyl-sn-glycero-3-phosphoethanolamine zwitterion]: CHEBI:64381; formula C6H13NO7PR, charge 0; SMILES [1*]C(=O)OC[C@@H](O)COP(=O)([O-])OCC[NH3+]
- H2O [water]: CHEBI:15377; formula H2O, charge 0; SMILES O
Right side:
- a 1-acyl-sn-glycero-3-phosphate [1-acyl-sn-glycerol 3-phosphate(2−)]: CHEBI:57970; formula C4H6O7PR, charge -2; SMILES *C(=O)OC[C@@H](O)COP(=O)([O-])[O-]
- ethanolamine [ethanolaminium(1+)]: CHEBI:57603; formula C2H8NO, charge 1; SMILES [NH3+]CCO
- H(+) [hydron]: CHEBI:15378; formula H, charge 1; SMILES [H+]
Reaction SMILES (left to right): [1*]C(=O)OC[C@@H](O)COP(=O)([O-])OCC[NH3+].[H]O[H]>>*C(=O)OC[C@@H](O)COP(=O)([O-])[O-].[NH3+]CCO.[H+]
Status: approved, chemically balanced.
General form of 2 reaction(s):
- 1-(9Z-octadecenoyl)-sn-glycero-3-phosphoethanolamine + H2O = 1-(9Z-octadecenoyl)-sn-glycero-3-phosphate + ethanolamine + H(+) (RHEA:38927)
- 1-hexadecanoyl-sn-glycero-3-phosphoethanolamine + H2O = 1-hexadecanoyl-sn-glycero-3-phosphate + ethanolamine + H(+) (RHEA:53172)

Enzymes curated in Swiss-Prot (4 proteins, 4 organisms):
- Rattus norvegicus (Rat): Enpp2, Autotaxin (Q64610; physiological direction left-to-right; experimental; PMID:12354767)
- Bos taurus (Bovine): ENPP2, Autotaxin (A1A4K5; physiological direction left-to-right; by similarity)
- Homo sapiens (Human): ENPP2, Autotaxin (Q13822; physiological direction left-to-right; by similarity)
- Mus musculus (Mouse): Enpp2, Autotaxin (Q9R1E6; physiological direction left-to-right; by similarity)

Literature: PMID:12354767
